A compound

[Properties]
- Formula: C12H16N2O3
- Exact mass: 236.1161
- Mol weight: 236.267

[Classification]
- Pesticides > Pesticides > Herbicides > Carbanilate herbicides

Name of this compound: Carbetamide
KEGG compound C11075

[Cross-references]
- CAS: 16118-49-3
- PubChem: 13257
- ChEBI: 3394
- NIKKAJI: J9.029H
